Monte-Carlo Modeling of the Central Carbon Metabolism of Lactococcus lactis: Insights into Metabolic Regulation
Monte-Carlo Modeling of the Central Carbon Metabolism of Lactococcus lactis: Insights into Metabolic Regulation. Ettore Murabito, et al. PLoS One. 2014;9(9):e106453. PMC4182131, F1

The pathway involves 21 metabolic interconversions between 24 metabolites and includes three conserved moieties and two internal metabolites whose concentrations are assumed to be constant (FMT, CoA). External metabolites are indicated by light blue boxes. The inset provides an overview of the regulatory interactions. Abbreviations are defined in .
